# TT2 regulon

Organism: Arabidopsis thaliana
Source: ATRM (Arabidopsis Transcriptional Regulatory Map)

Activated targets (7):
- BAN (AT1G61720), NAD(P)-binding Rossmann-fold superfamily protein: PMID 16709193, 11041882, 15255866, 17635218
- GL2 (AT1G79840), HD-ZIP IV family of homeobox-leucine zipper protein with lipid-binding START domain-containing protein: PMID 19401413
- TTG2 (AT2G37260), WRKY family transcription factor family protein: PMID 17766401, 18992236
- TT12 (AT3G59030), MATE efflux family protein: PMID 12940955, 11549766, 16167896, 17208963
- TT8 (AT4G09820), basic helix-loop-helix (bHLH) DNA-binding superfamily protein: PMID 18532978, 16709193
- LDOX (AT4G22880), leucoanthocyanidin dioxygenase: PMID 11549766, 17208963
- DFR (AT5G42800), dihydroflavonol 4-reductase: PMID 12940955, 18532978, 11549766, 11041882, 15361138, 17425717

Regulator gene: AT5G35550, Duplicated homeodomain-like superfamily protein
